MNXR200751: reaction in the MetaNetX namespace

Reaction: a 1,2-diacyl-sn-glycero-3-phospho-(1'-sn-glycerol) (MNXM1364377) + a 1,2-diacyl-sn-glycero-3-phosphate (MNXM1364417) + H(+) (MNXM1) = a cardiolipin (MNXM731149) + H2O (WATER)
Mass and charge balanced.
Compounds:
- a 1,2-diacyl-sn-glycero-3-phospho-(1'-sn-glycerol) (MNXM1364377; chebi:64716), C8H12O10P*2, charge -1, SMILES [*]C(=O)OC[C@H](COP(=O)([O-])OC[C@@H](O)CO)OC([*])=O
- a 1,2-diacyl-sn-glycero-3-phosphate (MNXM1364417; chebi:58608), C5H5O8P*2, charge -2, SMILES [*]C(=O)OC[C@H](COP(=O)([O-])[O-])OC([*])=O
- H(+) (MNXM1; mnx:PROTON), H, charge 1, SMILES [H+]
- a cardiolipin (MNXM731149; chebi:62237), C13H16O17P2*4, charge -2, SMILES [*]C(=O)OC[C@H](COP(=O)([O-])OCC(O)COP(=O)([O-])OC[C@@H](COC([*])=O)OC([*])=O)OC([*])=O
- H2O (WATER; mnx:WATER), H2O, charge 0, SMILES [H]O[H]

The same reaction in each source database:
- Rhea 44884: a cardiolipin + H2O = a 1,2-diacyl-sn-glycero-3-phospho-(1'-sn-glycerol) + a 1,2-diacyl-sn-glycero-3-phosphate + H(+)
